Drug: Bacitracin zinc (USP)
KEGG drug D03048
Also called: Ziba-RX (TN)

## Efficacy
  Antibacterial, Cell membrane function inhibitor

## Targets
  undecaprenyl-diphosphate phosphatase

## Pathways of the targets
  Peptidoglycan biosynthesis (ko00550)

## Interactions
  Drug interaction

## Class
  Antibacterial
  DG01579  Polypeptide antibiotic

## Classification
  Anatomical Therapeutic Chemical (ATC) classification > D DERMATOLOGICALS > D06 ANTIBIOTICS AND CHEMOTHERAPEUTICS FOR DERMATOLOGICAL USE > D06A ANTIBIOTICS FOR TOPICAL USE > D06AX Other antibiotics for topical use > D06AX05 Bacitracin
  Anatomical Therapeutic Chemical (ATC) classification > J ANTIINFECTIVES FOR SYSTEMIC USE > J01 ANTIBACTERIALS FOR SYSTEMIC USE > J01X OTHER ANTIBACTERIALS > J01XX Other antibacterials > J01XX10 Bacitracin
  Anatomical Therapeutic Chemical (ATC) classification > R RESPIRATORY SYSTEM > R02 THROAT PREPARATIONS > R02A THROAT PREPARATIONS > R02AB Antibiotics > R02AB04 Bacitracin
  Anatomical Therapeutic Chemical (ATC) classification > S SENSORY ORGANS > S01 OPHTHALMOLOGICALS > S01A ANTIINFECTIVES > S01AA Antibiotics > S01AA32 Bacitracin
  Drug groups > Antibacterial > DG01579  Polypeptide antibiotic > DG00400  Bacitracin
  Antimicrobials > Antibacterials > Cell membrane function inhibitor > Polypeptide

## Comment
  Polypeptide
  ATC code: D06AX05 J01XX10 R02AB04 S01AA32
  Chemical structure group: DG00400
  Product (DG00400): D00128<US>
  Product (mixture): D02531<US> D11097<US> D12134<US>

## Cross-references
  CAS: 1405-89-6
  PubChem: 17397203
  NIKKAJI: J203.684C
